N-(1-deoxy-D-fructos-1-yl)-L-asparagine degradation

Organisms with evidence: not recorded in this copy
Source: MetaCyc
The source copy stores no step order; order and directions below are inferred from shared metabolites.

Identifier: PWY-8402
Synonyms: fructose-asparagine degradation
Pathway class: Sugar Derivative Degradation
Expected taxonomic range: Clostridia; Citrobacter; Salmonella enterica

Reaction steps:
1. reaction without a stored equation (RXN-23527)
2. reaction without a stored equation (RXN-23526)
3. reaction without a stored equation (EC 3.5.1.1; RXN-23525)
4. reaction without a stored equation (TRANS-RXN1R65-79)
5. aldehydo-D-glucose + L-asparagine => N-(1-deoxy-D-fructos-1-yl)-L-asparagine + H2O (RXN-23528; spontaneous)
